Caption: Carotenoid biosynthesis and branching pathways. The methylerythritol phosphate pathway (MEP) produces IPP and its isomer DMAPP which is condensed into geranylgeranyl diphosphate (GGPP) in plastids by GGPP synthase (GGPS). GGPS11 is the most abundant among the six plastid-localized GGPS isoforms. GGPP is metabolized into plastoquinones via solanesyl-diphosphate synthase (SPS), into gibberellins via ent-copalyl diphosphate synthase (CPS), and into phythyl-diphosphate via geranylgeranyl reductase (GGR), which represents a precursor for chlorophyll and tocopherols. Phytoene synthase (PSY) is the first enzyme of the carotenoid pathway producing colorless phytoene, which is subsequently converted into red-colored lycopene and orange-colored β-carotene. Lycopene synthesis requiring four enzymes in plants is carried out by the enzyme CrtI in bacteria. In this work, we employed a translational fusion between GGPS11 and PSY in order to direct isoprenoid pathway flux into carotenoid biosynthesis.
Paper: Enzyme Fusion Removes Competition for Geranylgeranyl Diphosphate in Carotenogenesis. Maurizio Camagna, et al. Plant Physiol. 2019 Mar;179(3):1013-1027. PMC6393812, F1
Pathway figure: Carotenoid biosynthesis and branching pathways
